One subsystem of STM_v1_0, a genome-scale metabolic model of Salmonella enterica subsp. enterica serovar Typhimurium str. LT2: 20 reactions and 21 genes.

reaction | equation | compartment | EC | gene rule | PMID
Alanyl-tRNA synthetase | L-Alanine + ATP + TRNA(Ala) -> L-Alanyl-tRNA(Ala) + AMP + Diphosphate | cytosol | 6.1.1.7 | alaS [STM2827] | -
Arginyl-tRNA synthetase | L-Arginine + ATP + TRNA(Arg) -> AMP + L-Arginyl-tRNA(Arg) + Diphosphate | cytosol | 6.1.1.19 | argS [STM1909] | -
Asparaginyl tRNA synthetase | L-Asparagine + ATP + TRNA Asn -> AMP + L-Asparaginyl-tRNA(Asn) + H+ + Diphosphate | cytosol | 6.1.1.22 | asnS [STM1000] | -
Aspartyl-tRNA synthetase | L-Aspartate + ATP + TRNA(Asp) -> AMP + L-Aspartyl-tRNA(Asp) + Diphosphate | cytosol | 6.1.1.12, 6.1.1.23 | aspS [STM1901] | -
Cysteinyl-tRNA synthetase | ATP + L-Cysteine + TRNA(Cys) -> AMP + L-Cysteinyl-tRNA(Cys) + Diphosphate | cytosol | 6.1.1.16, 6.1.1.15 | cysS [STM0537] | -
Glutaminyl-tRNA synthetase | ATP + L-Glutamine + TRNA(Gln) -> AMP + L-Glutaminyl-tRNA(Gln) + Diphosphate | cytosol | 6.1.1.18 | glnS [STM0686] | -
Glycyl-tRNA synthetase | ATP + Glycine + TRNA(Gly) -> AMP + Glycyl-tRNA(Gly) + Diphosphate | cytosol | 6.1.1.14 | glyS [STM3655] and glyQ [STM3656] | -
Isoleucyl-tRNA synthetase | ATP + L-Isoleucine + TRNA(Ile) -> AMP + L-Isoleucyl-tRNA(Ile) + Diphosphate | cytosol | 6.1.1.5 | ileS [STM0046] | -
Histidyl-tRNA synthetase | ATP + L-Histidine + TRNA(His) -> AMP + L-Histidyl-tRNA(His) + Diphosphate | cytosol | 6.1.1.21 | hisS [STM2522] | -
Leucyl-tRNA synthetase | ATP + L-Leucine + TRNA(Leu) -> AMP + L-Leucyl-tRNA(Leu) + Diphosphate | cytosol | 6.1.1.4 | leuS [STM0648] | -
Methionyl-tRNA synthetase | ATP + L-Methionine + TRNA(Met) -> AMP + L-Methionyl-tRNA (Met) + Diphosphate | cytosol | 6.1.1.10 | metG [STM2155] | -
Methionyl-tRNA formyltransferase | 10-Formyltetrahydrofolate + L-Methionyl-tRNA (Met) -> N-Formylmethionyl-tRNA + H+ + 5,6,7,8-Tetrahydrofolate | cytosol | 2.1.2.9 | fmt [STM3407] | -
Lysyl-tRNA synthetase | ATP + L-Lysine + TRNA(Lys) -> AMP + L-Lysine-tRNA (Lys) + Diphosphate | cytosol | 6.1.1.6 | lysS [STM3040] | -
Phenylalanyl-tRNA synthetase | ATP + L-Phenylalanine + TRNA(Phe) -> AMP + L-Phenylalanyl-tRNA(Phe) + Diphosphate | cytosol | 6.1.1.20 | pheT [STM1338] and pheS [STM1337] | -
Prolyl-tRNA synthetase | ATP + L-Proline + TRNA(Pro) -> AMP + Diphosphate + L-Prolyl-tRNA(Pro) | cytosol | 6.1.1.15 | proS [STM0242] | -
Seryl-tRNA synthetase | ATP + L-Serine + TRNA(Ser) -> AMP + Diphosphate + L-Seryl-tRNA(Ser) | cytosol | 6.1.1.11 | serS [STM0963] | -
Seryl-tRNA synthetase (selenocystein) | ATP + L-Serine + TRNA(SeCys) -> AMP + Diphosphate + L-Seryl-tRNA(Sec) | cytosol | 6.1.1.11 | serS [STM0963] | -
Selenocysteine synthase | Selenophosphate + L-Seryl-tRNA(Sec) -> H+ + Phosphate + L-Selenocysteinyl-tRNA(Sec) | cytosol | 2.9.1.1 | selA [STM3683] | -
Threonyl-tRNA synthetase | ATP + L-Threonine + TRNA(Thr) -> AMP + Diphosphate + L-Threonyl-tRNA(Thr) | cytosol | 6.1.1.3 | thrS [STM1333] | -
Tryptophanyl-tRNA synthetase | ATP + TRNA(Trp) + L-Tryptophan -> AMP + Diphosphate + L-Tryptophanyl-tRNA(Trp) | cytosol | 6.1.1.2 | trpS [STM3481] | -

Genes: alaS, argS, asnS, aspS, cysS, fmt, glnS, glyS, glyQ, ileS, hisS, leuS, metG, lysS, pheT, pheS, proS, serS, selA, thrS, trpS

Subsystem: tRNA Charging